2-hydroxy-dATP (cpd24064) in ModelSEED biochemistry

formula C10H13N5O13P3, charge -3, mass 507.0; SMILES Nc1[nH]c(=O)nc2c1ncn2[C@H]1C[C@H](O)[C@@H](COP(=O)([O-])OP(=O)([O-])OP(=O)([O-])O)O1; InChIKey UOACBPRDWRDEHJ-KVQBGUIXSA-K

Synonyms: 2'-deoxyisoguanosine triphosphate; 2-hydroxy-2'-deoxyadenosine 5'-triphosphate

MetaCyc CPD-13851

Formed in:
- dATP + 2 Hydrogen oxide => H2O + 2-hydroxy-dATP (rxn47711)
Consumed in:
- H2O + 2-hydroxy-dATP => PPi + H+ + 2-Hydroxy-dAMP (rxn18184, EC 3.6.1.56)